Pathway plot of Neuroactive ligand-receptor interaction pathway in UIG058
Integrating genome and RNA sequencing to enhance diagnostic precision in cerebral palsy. Liuyang Zhang, et al. BMC Pediatr. 2026;26(NA). PMC13202834, F5

Pathway plot of Neuroactive ligand-receptor interaction pathway in UIG058. Different colors represent the fold changes for each gene in the pathway

Possible Homo sapiens genes, matched automatically to the figure's text: GHRL, GHSR, UTS2, UTS2R, CALCR, KISS1, AVP, PTAFR, CRH, MLN, MLNR, GIP, GIPR, PRLHR, GNRHR, TRH, TRHR, PMCH, FSHR, GHRHR, LHB, APLNR, APELA, TSHR, LPA, PTH, TRPV1, SCTR, PTGDR, C3, QRFP, QRFPR, OXTR, LEPR, PRLR, TACR2, SPX, TACR3
